Curated chemical-gene interactions, Comparative Toxicogenomics Database (part 5 of 18)
Organism: Homo sapiens

- ABCB4, ACP5, ACTA2, ADAMDEC1, ADGRG2, ADM, ADORA2B, AEN, ALOX15B, ANGPTL4, ANGPTL6, ANKRA2, ARHGEF5, ARIH2OS, ARL4C, ARMC9, ARRDC4, ASB2, ATP1B2, BAMBI, BBC3, BCLAF1, BIRC3, C12orf57, C17orf100, C1RL, C21orf91, CABYR, CARD10, CCDC117, CCDC87, CD101, CDC37L1, CDH16, CDK20, CDK5RAP2, CDKN1C, CDKN2B, CEP68, CFP, CLDN5, CRYBG2, CSRNP1, CST7, CUL5, CXCL1, CXCL3, CXCR4, CXCR5, CYGB, CYP19A1, DCP1B, DHDH, DNAJB4, DNAJB9, DPYSL3, DUSP1, DUSP12, DYRK3, E2F7, EFNA1, EHD1, EID3, EIF5, ENC1, ERCC6, ETS2, F12, F2RL2, FAAP24, FAM3C, FAM43A, FAS, FBXL8, FCAR, FDXR, FNDC4, FOSB, FOSL2, FUCA1, FZD5, GADD45B, GALNT18, GCLM, GDF15, GFPT2, GIMAP8, GNG11, GPC1, GPR162, GPR183, GPR35, GPR68, GPRC5C, GRPEL2, GSTM3, GTF3C4, H1-2, H2AC18, H2AC7, H2AC8, H2BC11, H2BC17, H2BC5, H3C4, H3C7, H3C8, HCAR3, HES1, HIC1, HSPA2, ID3, IDO1, IER3, IER5, IL23A, IQCN, IRF1, IRF5, IRF7, IRX5, ISYNA1, ITGB7, ITGB8, KCNF1, KCP, KLF5, KLHL21, KLHL24, KLK10, KRT1, KRT17, KRT18, KRT23, LARP6, LCA5L, LPAR6, LRG1, LRRC8E, LY6K, LYSMD1, MARCKSL1, MSC, MXD1, MYLIP, MYO1G, NAA30, NAMPT, NCR1, NEU4 (PMID 20064835)
- NFKBIB, NFYA, NR1D2, OR2A9P, OSER1, OTUD1, OVOL1, P2RY6, P3H2, PCNA, PDGFB, PERP, PGBD3, PHLDA1, PIM2, PLA2G4A, PLAT, PMAIP1, PNPLA1, PNPO, POLR2A, POPDC2, PPIF, PPP1R15B, PRDM1, PRR7, PSTPIP2, PTGER2, PTGR1, PTP4A1, RAB38, RARRES2, RASAL1, RBBP5, RBBP6, RGS12, RIT1, RORA, RRAS2, RRM2B, RSAD2, RSRP1, RTL5, RUNX3, SAMD8, SDCBP2, SDE2, SEC14L4, SECTM1, SEMA6B, SERPINB2, SERTAD1, SERTAD2, SESN1, SESN2, SKIL, SLC16A6, SLC35G2, SLC60A1, SLC61A1, SLC7A11, SLFN5, SLU7, SNAI1, SNX16, SPATA18, ST6GALNAC2, STK17A, SYNC, SYT12, TDP2, TEKT4, THAP2, THBD, TIPARP, TM4SF1, TMEM119, TMEM123, TMEM158, TMEM163, TMEM217, TMEM45B, TNFAIP3, TIPE3, TNFRSF10B, TNFRSF10C, TNFSF9, TNIP3, TPRA1, TPRG1, TRAF1, TRAF4, TRIAP1, TRIB1, TRIM16, TRIP10, TSLP, TYMSOS, UBIAD1, UBR5, VASN, VCPIP1, VSTM2L, VWCE, WNT5A, WWOX, YOD1, ZBTB1, ZNF165, ZNF295-AS1, ZNF397, ZNF425, ZNF79 (PMID 20064835)
- ABCA5, ABCC2, ABHD5, ACBD6, ADRM1, AIFM2, ALDH1L1, ANKRD39, ANKRD65, APH1B, APOO, AQP3, ARG2, ARHGAP27, ARHGAP5-AS1, ARIH1, ATG16L2, ATOSA, AXL, B4GALNT1, BIN1, BSCL2, BTBD10, BTN2A1, C19orf33, TSLIG2, CACNA2D4, CARD19, CASP4, CASP6, CBX5, CCND3, CD2BP2, CD58, CDADC1, CDK18, CDR2L, CEACAM1, CEMIP2, CFDP1, CHIC2, CIDEC, CLN8, CPEB2, CPNE8, CPT1A, CSGALNACT2, CSRNP2, CXCR2, CYB5R1, CYP2S1, CYP3A7, DAO, DBNDD1, DDA1, DEGS1, DENND4A, DEPP1, DGKZ, DHRS13, DNAJB2, DNLZ, DQX1, DRAP1, DTX4, DUSP13B, DUSP5, DYNLL2, EGR1, EID2B, ELMOD2, EMC3, EMILIN3, EMP3, EPN3, EPS8L2, EPS8L3, ERCC1, EXOSC4, F2RL1, FAM174C, FAM219A, SACK1H, FBXO22, FCGBP, FDX2, G6PC1, GAL3ST4, GALNT11, GALR2, GDA, GINS4, GLRX, GOT1, GSR, HGS, HIVEP2, HLA-E, HSPBAP1, ICAM1, IFRD1, IGFBP2, IGFBP4, IL18, IL32, IL4R, IL6R, INO80B, IRS1, ITCH, ITGA2, JUNB, KCTD1, KLHDC7A, KLHL5, KRT19, KYNU, LAPTM5, LCN15, LENG1, LETM2, LGALS2, LIN7A, LIPH, LNPEP, LYSMD2, MAB21L3, MATCAP2, METRNL, MICAL1, MLPH, MMP3, MOSPD1, MRPL27, MRPS11, MT2A, MXRA7, MYBL1, MYO6, NAGK, NAPG, NEURL1B, NR0B2, NUP62CL, ORAI2, ORAI3, OSMR, PART1, PC, PCK1 (PMID 21632981)
- PCYT1A, PDE6C, PDLIM7, PEX39, PEX6, PIGL, PLAC8, PLXNB2, POLD4, POU2AF1, PPP1R35, PPP4R4, PRAG1, PRKD2, PRSS30P, PSMC4, PTS, PXDC1, RAB5IF, RABGGTA, RAD51C, RALGAPB, RBM38, RGL1, RHOC, RIN2, RNF213, RPS6KA1, RWDD2B, S100A16, S100A3, S100P, SAA4, SAMD4A, SASH1, SAT2, SCAND3, SCARNA2, SCGN, SEL1L3, SEMA3G, SFT2D2, SGCB, SHBG, SHC1, SLC19A2, SLC23A2, SLC35E3, SLC38A6, SLC41A1, SLC48A1, SLC51B, SMIM11, SOD2, SPATA20, SPRY4, SPSB2, SRA1, SULT1C4, SUSD6, TALDO1, TAX1BP3, TCP11L1, TEP1, TGM5, TM4SF5, TMBIM1, TMC7, TNFRSF12A, TNFRSF14, TNNI2, TP53INP2, TRNP1, TTC39C, TWF2, TXN, UBR4, UFD1, UPP1, USP35, VPS29, WDR45, WNT6, WWC3, WWTR1, YPEL3, ZFAND2A, ZMAT3, ZNF557, ZNF561, ZNF593, ZNF675 (PMID 21632981)
- ACER3, ACTA1, ACVR1, ADAM9, ADAMTSL4, ADCK2, AFDN, AKR1B10P1, ANGPTL2, ANKRD20A12P, ANXA3, AP1S3, ARGLU1, ARK2N, ARMC8, ARRDC2, ATE1, ATMIN, ATP6V1E1, BCAN, BICD1, BMS1, BPNT2, C2CD2L, CCT6A2P, CD47, CDC14C, CEMIP, CEP43, CHRNA5, CIPC, CLCN5, CLPB, CNN1, CRY1, CTSC, CYTOR, DBNDD2, DCDC2, DUSP3, EBLN3P, EHBP1, EIF4E2, ELMO3, ENPP1, ENTPD1-AS1, ERRFI1, ETNK1, ETV6, FAM111A, FAM135A, FER, FERRY3, FILIP1L, FZD4, FZR1, GALNT10, GK, GLRXP3, GMFB, GMPPB, GPCPD1, GUF1, GXYLT1, GZF1, HEY1, HKDC1, HM13, HOXC9, HOXD1, IDH3A, IER2, IMPA1, ISG20, ITGAV, ITPRIP, ITPRIPL1, ITPRIPL2, JADE2, JUND, KALRN, KRT18P23, KRT18P33, KRT18P34, KRT18P41, KRT18P55, KRT18P68, L3HYPDH, LIMD2, LONRF1, LONRF3, LRFN4, LRP8, LRRC8A, LRWD1, MAP3K14, MAP3K6, MBNL2, ME2, METTL3, METTL8, METTL8P1, MFN1, MGAT5, MICALL2, MKLN1, MMS22L, MPP3, MPZL1, MPZL3, MSANTD3, MSI2, MTHFD2, NACC2, NAGS, NCLN, NCS1, NETO2, NLN, NOLC1, NOP2, NR3C1, ODR4, OSBPL3, OSGIN2, P2RY2, PANX1, PARD6B, PCYOX1L, PDE12, PGBD2, PHTF1, PNP, POP1, PPFIBP1, PPP1R18, PRDM11, PTPN21, PWP2, RAB27A, RABGEF1, RAD18, RALB, RALGAPA2, REEP3, RELT, RHOB, RIOK3, RIPK2, RMC1 (PMID 26238291)
- RNFT1, RUNX1, S100PBP, SAR1A, SEC14L1, SGTB, SH3GLB1, SHB, SIK3, SIN3B, SLC16A5, SLC25A51, SLC38A1, SLC43A2, SLC6A14, SLC9D1, SORL1, SOWAHC, SPCS3, SPECC1, STAM2, TBC1D20, TBC1D3F, TBC1D9B, TCIM, TEX19, TGM2, THBS1, TJP1, TLN1, TMC6, TMCC1, TOR1A, TPD52L2, UBE2H, UBQLN1, UBXN8, USB1, USP32P2, USP34, VASP, ZBTB24, ZBTB34, ZBTB7B, ZKSCAN1, ZNF101, ZNF234, ZNF516, ZSCAN29 (PMID 26238291)
- ARHGEF7, ATF2, ATM, BUB3, C1QL1, CALHM2, CBR3, CCT4, CLCA3P, CLEC2D, CLOCK, DDC, DKK3, DNAAF11, DNMT3A, ECD, EDIL3, EFTUD2, FMO1, GGH, GGPS1, GPR176, GRP, GUCY1A2, HPS5, HSPA13, HUWE1, IFIT5, IGF1, ISL1, LIMA1, MAP7, MGAT4C, MIP, MYL12A, NDUFAB1, NEDD9, NSG2, PDE1A, PDIA6, PDS5B, PIGB, PITPNM1, PLD1, PLK2, QPCT, RASGRP1, RASL10A, RCL1, RFC4, RRAD, SLC4A8, SPAG6, SPO11, STAG3, SUPT16H, TAAR5, TAF1A, TAF1C, TFPI2, TJP2, TMSB4Y, TRAIP, TRPC6, TSN, TSPAN16, TTF1, TXNIP, U2AF2, UCP1, USP8, UTY, WASHC3, WTAP, XPOT, YAF2, ZFAND5, ZNF146, ZNHIT2 (PMID 17879257)
- ABCC5, AFF4, ANKRD1, ANKRD20A2P, AQP7P2, ARAP3, ASAP2, ASPH, BATF, BATF3, CATSPER1, CDH24, CELA3B, CEP85L, CFAP100, DCBLD2, DOCK5, DST, EBI3, MIMS2, FAM241A, FMOD, HES2, HES5, HLA-DOA, KIF5A, KLF6, KRT37, LAMB4, LINC00239, LRRC37A11P, LSP1, METTL27, MSMB, MT1A, MT1B, MT1E, MT1G, MT1H, MT1L, MT1X, MTCL1, NEAT1, NOL4L, OTOA, PDLIM5, PIKFYVE, PPP1R3B, PTAFR, RELB, RNF183, ROBO4, RPL23AP82, S1PR4, SERPINB8, SH3RF1, SLC4A7, SLC52A1, SNCG, SOCS3, SPAG9, SPANXA1, STING1, TCP11L2, TDH, TIMP4, TMEM87B, TMEM92, TNS1, TNS4, TPM4, TUSC3, UBR1, UCA1, UCHL1, WFIKKN2, ZP1 (PMID 21871943)
- ADCY9, ADD2, BNIP3, C11orf24, CABLES1, CALD1, CCM2, CCNG2, CD226, CIART, DERL3, DHRS2, DUSP4, EDA2R, EVL, FAM110C, FGFBP2, GCSAM, GJB6, GPR15, GPR55, IL22, IL9R, INPP4A, ITM2C, KAT2B, KIT, LAIR1, LAX1, LMNA, LPCAT2, LRP5, LRRN3, MOB3A, MYH10, MYL9, NSMF, OLIG3, P2RX4, PGGHG, PTPDC1, PTPN3, RASGRP4, RNF144A, S1PR1, SAMSN1, SLAMF7, SLC1A4, SLC2A1, SNX30, STMND1, TMEM167A, TSC22D3, USP17L1 (PMID 30453624)
- LMTK1, ARNT, BTK, CARTPT, CBL, CCL5, CCR5, CD4, CD59, DEDD, EPO, EZR, FASLG, GDF1, NOS2, PLD2, POU2F1, PRKAR2B, RGS1, RPS25, S100A10, SMAD9, SNCA, FSCN1, STK25, SUPT4H1, TSHR, UGP2 (PMID 18247414)
- AEBP1, AP3B2, AQP11, CAMK1G, CAMK2A, CCN2, CGB8, CLDN6, CTSS, CYP27B1, CYP27C1, CYP7B1, HCST, HMGA2, IL36G, MAP1B, NID1, PAK6, PANX2, POU2F2, RASGRF1, RIGI, SLC8A1, SPRED3, TH, TIAM1, TNFSF15 (PMID 35870112)
- A4GALT, ARL17A, BEX1, C6orf15, CXCL10, DMC1, IFI27, IFI30, IFI6, IFIT1, IFIT3, IFITM1, IGFBP3, IL22RA1, ISG15, KL, MAP3K12, MX1, OAS1, OAS2, PIGZ, PPM1F, RAD51D, STAT1, TNFSF13, ZNF701 (PMID 19152381)
- AP-1SIGMA, BRD3, DKC1, ELOVL5, FDPS, G3BP2, GTF2H2, HSPA8, NEU3, PPA2, PSME1, PTP4A2, RNASEH1, RPL7, RPS11, SNRPD1, TUBB4B, UTP18, ZNF107 (PMID 20498004)
- CCNA2, CCNB1, EPHX2, GAMT, GSTM2, HDAC2, POLE, PRIM2, RB1, RFC2, RPA3, SKP2, SMC1A, STAG2, SULT2B1, TFDP1, TTK, YWHAH, YWHAQ (PMID 33411230)
- ATP1B1, CHN2, CLDN3, CLDN8, CREG1, FUT8, GLRX2, GSTA1, H19, LRRC58, MID1IP1, MUC1, NFIB, PDCD6, PLCB1, PRDX1, PRDX4, SOD1 (PMID 31255691)
- CYP2D6, CYP2E1, EDN1, HAMP, HPRT1, ID1, IGFBP1, JAG1, LGALS3, MCL1, NFKBIA, PIM1, SAT1, SLC9A1, SPP1, UBD, VMP1 (PMID 16269432)
- ADD3, ALDH3A2, BCL6, CA12, CASTOR3P, CBLN2, CLYBL, CYB5R2, EDC3, GRIK1, KCNG1, PLPPR1, PTGFR, SPRY1, ST3GAL1, TBX3 (PMID 21802500)
- AKR1C1, AKR1C2, BCL2L11, CDKN1A, CYP2B6, DDB2, EPHX1, GADD45A, GPX2, OSGIN1, PPARG, TNFRSF1A, TSKU, UGT1A10 (PMID 15735009)
- BRCA1, BRCA2, BRIP1, ERCC3, ERCC4, MLH1, MRE11, PMS2, RAD23B, SLK, TDG, XRCC1, XRCC5 (PMID 28461126)
- CA8, CYP4Z2P, GREM1, H2BC18, IGHV1-24, PCDHA5, PCDHB15, PDXDC2P-NPIPB14P, SIPA1L2, STC2, TMEM156, TRGV2, VN1R4 (PMID 22178795)
- ABCB10, ABCB6, ABCC3, ACADSB, AKR1B10, CYP39A1, CYP3A4, MGST2, SULT1A3, SULT2A1, UGT2B7 (PMID 16545412)
- ABHD14A, CROCC2, DHRS3, DUX4L19, EGFLAM, IFFO2, LCP2, MEGF6, WDR87, XKR6 (PMID 38036013)
- MIR16-2, MIR25, MIR27A, MIR27B, MIR29A, MIR3074, MIR30D, MIR638, MIR92B, MIR99B (PMID 22048643)
- AGR2, AREG, CEACAM6, DDX21, HSP90AA1, ODC1, SLC20A1, TFRC, ZKSCAN4 (PMID 18061397)
- ALDH1A3, CABLES2, CEBPA, CTNNB1, GSTT2, HINT1, NPM1, PTGER4, RFC5 (PMID 21714911)
- CSF3, CXCL11, IL15, IL1RN, IL24, IL5, LTB, TNFRSF11B, VEGFA (PMID 28351761)
- CCN1, CD70, EGFR, EREG, FGF2, NOTCH2, TGFB2, TNFRSF9 (PMID 19181443)
- CGA, CGB3, ERVFRD-1, HSD11B2, MFSD2A (PMID 24361490)
- LPAR2, MAGEA1, TET1, TET2, TET3 (PMID 27901495)
- CYP11B2, G0S2, MLLT11, MMP1 (PMID 15808406)
- FGF9, IL11, IL1A, IL6 (PMID 16002475)
- ABCB1, UGT1A6, UGT1A7 (PMID 15566942)
- APAF1, CASP3, CASP9 (PMID 21393351)
- ATF4, NFKB1, XBP1 (PMID 35641671)
- CA3, PRDX2, UBA52 (PMID 23892563)
- CDK2, CDK4, TP53 (PMID 19027820)
- ERCC5, NEIL1, POLL (PMID 27694624)
- GSTA3, SULT1A1, UGT1A4 (PMID 30439556)
- BAX, MDM2 (PMID 10837373)
- CASP7, CASP8 (PMID 24239969)
- CCND2, MDC1 (PMID 25690898)
- CYP1A1, CYP1A2 (PMID 10496959)
- DNAJB1, ZBED8 (PMID 24356939)
- FOS, JUN (PMID 12799773)
- GCNT3, LRRC25 (PMID 19737606)
- GSTA2, GSTA4 (PMID 32890658)
- HRAS, NQO1 (PMID 11008122)
- ABCG2 (PMID 15917307)
- AHR (PMID 19463884)
- AHRR (PMID 19879285)
- ALDH3A1 (PMID 14645679)
- CBR1 (PMID 22531821)
- CCL1 (PMID 16679317)
- CCND1 (PMID 16120219)
- CDKN2A (PMID 35182551)
- CTSD (PMID 19365803)
- CXCL8 (PMID 11306435)
- CYP1B1 (PMID 11854143)
- CYP2A6 (PMID 26343999)
- DUOX2 (PMID 31555880)
- DUSP22 (PMID 22796920)
- ESR1 (PMID 11922773)
- FOXA1 (PMID 32717239)
- GSTP1 (PMID 18952161)
- IL1B (PMID 14993811)
- LAMP2 (PMID 35487446)
- LINC00673 (PMID 31778776)
- MAP1LC3A (PMID 34332006)
- MMP9 (PMID 15922868)
- MUC5AC (PMID 20709182)
- NAT1 (PMID 31542801)
- NCF1 (PMID 19559082)
- NR1I3 (PMID 33249052)
- NR5A1 (PMID 17520059)
- PDGFA (PMID 23625689)
- PON1 (PMID 15169886)
- PTGS2 (PMID 18001219)
- SNAP25 (PMID 28412278)
- STIM1 (PMID 27863410)
- STMN1 (PMID 20385220)
- SUV39H1 (PMID 32062438)
- TGIF1 (PMID 29746904)
- TNF (PMID 15792794)
- TP73 (PMID 20862736)
- TREX1 (PMID 20511593)
- TWIST1 (PMID 24847786)
- UGT1A1 (PMID 20403331)
- UGT1A9 (PMID 21507987)
- VIM (PMID 38602648)
- XPC (PMID 23894430)
- ZEB1 (PMID 27221058)

The compound results in decreased methylation of promoter:
- A1CF, AAA1, AATBC, ABAT, ABCA1, ABCC5, ABCG8, ABRACL, ABRAXAS2, ACADVL, ACER1, ACER2, ACOT4, ACOT6, ACP1, ACP3, ACP4, ACP7, ACRV1, ACSF2, ACTBL2, ACTC1, ACTMAP, ACTN3, ACTRT2, ACVRL1, ADAD2, ADAM10, ADAM11, ADAM12, ADAM18, ADAM33, ADAM6, ADAM8, ADAMDEC1, ADAMTS10, ADAMTS5, ADAP2, ADCY6, ADD1, ADGRB1, ADGRF2P, ADGRG1, ADGRG4, ADH7, ADHFE1, ADORA3, AFG2B, AFP, AGBL2, AGPAT4, AHNAK, AHSA2P, AHSG, AIP, AIRIM, AK3, AK4, AKAP10, AKAP13, AKAP19, AKAP4, AKAP5, AKAP7, AKIP1, AKR1B1, AKR7A2P1, ALDH1L1, ALDH2, ALDH4A1, ALKBH8, ALLC, ALPP, AMBRA1, AMZ1, ANAPC1P2, ANAPC4, ANGPTL6, ANKAR, ANKFN1, ANKH, ANKRD11, ANKRD2, ANKRD22, ANKRD28, ANKRD30B, ANKRD33, ANKRD34C, ANO4, ANO7, ANO9, ANP32E, ANTXR2, ANXA3, ANXA8L1, AOC3, AOX1, AP1G1, AP1S2, AP1S3, AP3B1, AP3M2, AP5B1, APBB2, APOBEC3B, APOL1, APTX, AQP10, AQP12A, AQP12B, ARFIP2, ARHGAP27, ARHGAP40, ARHGAP8, ARHGDIA, ARHGEF10L, ARHGEF18, ARHGEF3, ARL10, ARL11, ARL15, ARL4C, ARPC3, ARPP21, ARR3, ARSH, ARSI, ASAP2, ASB14, ASB5, ASCC2, ASGR2, ASIC4, ASIC5, ASTL, ATAD3C, ATF6, ATG9B, ATL1, ATP1A1, ATP2C2, ATP6V0A1, ATP6V1B1, AVP, AXL, B3GALT1, B3GNT7, BAG6, BAIAP2L1, BAK1 (PMID 27901495)
- BAZ2B, BBS5, BBS7, BCAM, BCAN, BCAR3, BCL10, BCL2L15, BCL6B, BCLAF3, BCO1, BEND2, BGLAP, BHMT2, BLTP3B, BLVRA, BMF, BNC1, BNIP3L, BOC, BOD1, BOLA2, BOLA3, BPHL, BABAM2, BRF1, BRF2, BRINP1, BSG, BSPH1, BSPRY, BTG1, BTG3, BTNL3, BTNL9, C11orf52, C15orf32, PRMT2IP, C15orf40, C16orf78, C16orf82, C16orf89, IL40, C1orf116, C1orf198, C1QTNF1, C1QTNF6, C1QTNF9B, C1RL-AS1, C22orf42, C2CD4A, C2CD4B, C3, C3orf80, C4orf50, C5orf63, C6orf118, C6orf132, C6orf141, C8A, C8orf48, CACNA2D2, CACNB3, CACNG8, CALCB, CALD1, CALHM3, CALM2, CALML4, CAMK2N1, CAMK4, CAMLG, CAMTA2, CAPN1, CARD10, CARD11, CARHSP1, CARINH, CASD1, CAT, CATSPER4, CATSPERQ, CATSPERZ, CAV2, CBLB, CBLC, CBX7, CBY3, CCDC102A, CCDC117, CCDC13, DRC7, CCDC136, CCDC154, CCDC159, CCDC162P, CCDC172, CCDC180, CCDC183, CEP83, CCDC62, CCDC70, CCDC85C, CCDC90B, CCDC91, CCDC97, CCN1, CCN2, CCNB3, CCND3, CCNG2, CCNJ, CCNJL, CCNO, CCR10, CCRL2, CCSAP, CD163, CD19, CD1A, CD1D, CD200, CD300LB, CD33, CD37, CD82, CDC20, CDC42, CDC42EP1, CDC42EP3, CDH1, CDH11, CDH2, CDH22, CDH7, CDK6, CDKAL1, CDON, CDR1, CDR2, CDRT15P3, CDS1, CDYL, CEBPE, CEL, CELSR1, CEMIP, CENPA, CEP120, CEP152 (PMID 27901495)
- CEP170B, CES1, CETP, CFAP157, CFAP52, CFAP77, CFAP91, CFHR4, CGAS, CGB5, CGB7, CHD6, CHM, CHMP4C, CHRNA4, CHRNA5, CHRNG, CIAO1, CIBAR1, CILP2, CIMAP3, CIMIP2A, CIMIP6, CISH, CKMT1B, CKS2, CLCN6, CLCNKB, CLDN1, CLDN19, CLDN4, CLDN7, CLDND2, CLEC11A, CLEC12B, CLEC18B, CLEC18C, CLEC4C, CLEC4M, CLECL1, CLIC2, CLK4, CLRN2, CLSTN3, CLTCL1, CMTM8, CMYA5, CNKSR1, CNN3, CNP, CNTFR, CNTN6, CNTNAP4, COL17A1, COL4A1, COL4A3, COL6A3, COL7A1, COL9A2, COLGALT2, COLQ, COMMD10, COPRS, COPS3, COPS8, CORO1B, COX16, COX19, COX5B, COX6B2, COX8C, COXFA4L3, CPNE2, CPT2, CPXCR1, CRADD, CREBRF, CRIP3, CRLF1, CRX, CRY2, CRYBA1, CRYGC, CRYZ, CS, CSAG1, CSDC2, CSE1L, CSMD1, CSRNP2, CST5, CSTA, CTDP1, CTDSPL, CTNNA1, CTSD, CUL5, CXCL16, CXCR3, CXorf38, CXorf65, CXXC5, CYB561, CYFIP1, CYP4F12, CYP4F3, CYP4X1, CYP51A1, CYP7A1, CYREN, CYSRT1, CYTH4, DAPP1, DAZAP1, DCAF12L1, DCAF5, DCAF8L1, DCAF8L2, DCD, DEFB113, DEFB116, DEFB123, DENND1B, DENND2D, DES, DGCR5, DGCR6, DGKB, DGLUCY, DHDH, DHX40, DKK1, DKK4, DLD, DLG1, DMRTB1, DNAH11, DNAH12, DNAJB6, DNAJC12, DNAJC14, DNAJC18, DNAJC2, DNAJC5, DNAJC7, DNASE1L3, DNM3, DNPEP, DOC2A, DOK2 (PMID 27901495)
- DORIP1, DOT1L, DPEP1, DPEP3, DPF1, DPF3, DPH3P1, DPM3, DPP6, DPRXP4, DRAM1, DRAP1, DRG2, DSC3, DSCAM, DSG3, DST, DSTYK, DTD1, DYNAP, DYNLL1, DYNLT2B, DYRK1B, DYRK3, EBI3, EBPL, ECHDC1, EDEM1, EDEM2, EDN2, EFEMP2, EFL1, EFS, EGR3, EHD4, EHF, EHHADH, EHMT2, EIF2S2, EIF3G, EIF4EBP1, EIF4EBP2, EIF5A, EIF5A2, ELAPOR1, ELF5, ELK3, ELL2, ELOB, ELOVL5, ADGRL4, EMC4, ENPEP, ENPP2, ENPP7, ENTPD2, EOGT, EPB41L4A, EPCAM, EPCIP, EPHX1, EPHX3, EPHX4, EPPIN, EPS8, EPS8L2, ERAS, ERBIN, ERBB4, ERC2-IT1, EREG, ERGIC3, ERLIN2, ERMN, ERN1, ERO1B, ESAM, ESRP1, ESRP2, ETNK2, ETS2, EVPL, EVPLL, EXO1, EXO5, EXOC3, EYA2, F11R, F13A1, FADD, FAHD2CP, FAIM, FAM117B, FAM131B, ALKAL1, FAM157B, FAM170A, FAM193A, FAM20C, MIMS2, FAM219B, FAM222B, FAM25A, FAM30A, FAM3C, FAM53B, FAM78B, SACK1B, SACK1F, LRATD1, FAM90A1, FAM90A10, FAM90A13, FAM90A20, FAM91A1, CIAO2B, FAN1, FANCI, FAP, FAR1, FARSB, FAS, FAXDC2, FBLN1, FBN2, FBXL14, FBXL19, FBXL2, FBXO10, FBXO25, FCGBP, FCGR1CP, FCHSD2, FCRL6, FERD3L, FERMT1, FERMT2, FGF14, FGF20, FHIP1A, FHIP2A, FHOD1, FIGLA, FKBP1A, FKRP, FLII, FLNC, FMO5, FMR1NB, FNBP1 (PMID 27901495)
- FNBP1L, FNDC3A, FNIP2, FNTB, FOLH1, FOLH1B, FOSL1, FOXC2, FOXD2-AS1, FOXI1, FOXO1, FOXP2, FPGS, FREM1, NCS1, FRG1BP, FRG2, FRZB, FSCN1, FSCN2, FSTL3, FTHL17, FUCA2, FUT2, FUT3, FUT8, FUZ, FXYD3, FZD6, G2E3, GABRA4, GABRG1, GAD2, GAGE12G, GAGE12J, GAGE2E, GALE, GALNT1, GALNT15, GALNT3, GALNT5, GAP43, GAS2L3, GATAD2B, GBP6, GCHFR, GCOM1, GDF1, GDF3, GDPD3, GEMIN6, GFOD1, GGT6, GGTLC2, GHRH, GIGYF2, GIPR, GJA10, GJB2, GJB3, GJD2, GLI3, GLI4, GLRA4, GLYATL1, GMPR, GNA15, GNB5, GNLY, GNMT, GOLGA2P10, GOLGA7B, GOLGA8A, GOLPH3L, GPAT4, GPATCH4, GPC6, GPHB5, GPR139, GPR148, GPR160, GPR173, GPR183, GPR34, GPS1, GPT2, GPX2, GRHL2, GRHL3, GRIN2D, GRK1, GRK3, GRN, GSDMC, GSDMD, GSTCD, GSTM3, GSTP1, GSTT1, GSTTP2, GSX2, GTPBP10, GTPBP8, GTSF1L, GUCY1A1, GUCY1B2, GUCY2GP, GUSB, GUSBP10, GUSBP11, GYPB, GZF1, GZMK, H1-1, H1-5, H1-8, H1-0, H2AC11, H2AJ, H2BC10, H2BC11, H2BC6, H3C11, H3C3, H3C4, H3C8, H4C11, H4C6, HAL, HAND2, HAPLN4, HAUS5, HAUS7, HAVCR2, HBB, HBD, HBZ, HCG26, HCG9, HCN3, HDDC3, HERC6, HIBCH, HINT1, H2AC16, H3C2, H4C1, HK3, HLA-A, HLA-DRB5 (PMID 27901495)
- HLA-H, HLCS, HM13, HMGA1, HMGN1, HMGXB3, HNF1A-AS1, HNRNPA3P1, HOXA1, HOXA9, HOXB4, HOXC13, HOXC9, HOXD10, HOXD9, HSBP1, HSD17B13, HSD17B3, HSFX2, HSP90AA1, HSPA4, HTN3, HTR3D, HTRA1, HUS1B, HYAL2, HYAL4, HYI, ICE2, IDE, IER2, IFFO1, IFNGR2, IFT88, IFTAP, IGF1, IGF2BP2, IGFL3, IGFL4, IGLL3P, IGSF9, IKBKB, IKBKE, IL10RB, IL17RE, IL18BP, IL1RN, IL20, IL20RA, IL20RB, IL22RA1, IL24, IL27RA, ILDR1, IMMP2L, IMMT, IMPG1, INHA, INPP4B, INPP5A, INPP5J, INSIG2, INTS4, INTS6, SNHG14, IQCF3, IQCK, IQGAP2, IRF1, IRF2BPL, IRX1, IRX2, ISL1, ISLR, ITGA2, ITGA6, ITGB1, NMRK2, ITGB2, ITM2B, ITPKB, ITPR3, IVNS1ABP, JAGN1, JAK1, JAKMIP3, JAM2, JOSD1, JPH1, JUP, KANSL1L, KAZN, KBTBD13, KC6, KCNA5, KCNG2, KCNJ14, KCNJ5-AS1, KCNK4, KCNK6, KCNMB2, KCNMB4, KCNV2, KCTD18, KDELR2, KDF1, KDM2A, KERA, KHDRBS3, KIAA0513, KIAA1549, KIAA1614, KIF13B, KIF2B, KIR2DL3, KIR3DL1, KIR3DP1, KIRREL2, KLC4, KLF13, KLF2, KLHDC2, KLHDC4, KLHDC7A, KLHDC7B, KLHDC9, KLHL15, KLHL2, KLHL30, KLHL36, KLHL38, KLHL4, KLHL6, KLK2, KLRD1, KLRG1, KRABD2, KREMEN1, KRT13, KRT15, KRT17, KRT5, KRT6A, KRT7, KRT78, KRT8, KRTAP10-1, KRTAP10-6, KRTAP10-8, KRTAP11-1 (PMID 27901495)
- KRTAP12-1, KRTAP13-2, KRTAP19-6, KRTAP21-1, KRTAP22-2, KRTAP27-1, KRTAP3-1, KRTAP6-3, KRTAP7-1, L1TD1, LAD1, LAMB3, LAMC2, LANCL2, LARGE2, LAT, LATS1, LCE3D, LCNL1, LCOR, LDB1, LDHAL6A, LGALS9, LHB, LHX5, LIF, LILRA1, LILRA3, LILRA5, LILRA6, LILRP2, LINC00052, LINC00111, LINC00244, LINC00320, LINC00324, LINC00477, LINC00482, LINC00515, LINC00523, LINC00632, LINC00689, LINC00696, LINC00839, LINC00895, LINC00899, LINC00906, LINC00930, LINC00965, LINC01003, LINC01020, LINC01098, LINC01102, LINC01257, LINC01347, LINC01550, LINC01555, LINC01559, LINC01588, LINC01634, LINC01973, LINC02159, LINC02210, LINC02249, LINC02447, LINC02843, LINC02872, LIPG, LMLN, LMO2, LMO3, LNPK, LOH12CR2, LOX, LPAR1, LPAR2, LPAR5, LPIN3, LRG1, LRGUK, LRIT2, LRP5, LRRC14B, LRRC17, LRRC37A16P, LRRC61, LRRC7, LRRN2, LRRN4, LRRTM4, LSAMP, LSP1P4, LSP1P5, LSR, LTB4R2, LTN1, LY6G6F, LY6H, LY86-AS1, LYG1, LYN, LYNX1, LYPD4, LYPD6B, LYSMD1, LZTS2, M1AP, MACC1, MAGEB4, MAGEC3, MAGI1, MAGOH, MAGOHB, MAP3K1, MAP3K21, MAP3K8, MAP3K9, MAP7, MARCHF10, MARCHF9, MARK2, MARK3, MARK4, MARVELD3, MB21D2, MBOAT2, MBP, MC3R, MCCC2, MCF2L, MCF2L2, MDFI, MDGA1, MDS2, MECR, MED15, MED25, MEGF11, MEIS3, MEP1B, TLNRD1, MEST, METRNL, METTL21C, METTL3, MEX3A, MFAP4, MFSD6, MGAT4A, MGAT5 (PMID 27901495)
- MGLL, MGST3, MIAT, MICALL2, MIER3, MIP, MIPOL1, MIR100HG, MIR105-2, MIR10A, MIR1200, MIR1250, MIR1256, MIR135B, MIR141, MIR153-2, MIR155HG, MIR181D, MIR183, MIR196A1, MIR196B, MIR203A, MIR210, MIR2117, MIR222, MIR2278, MIR25, MIR298, MIR30B, MIR374A, MIR424, MIR498, MIR515-2, MIR516A2, MIR516B2, MIR518B, MIR518D, MIR519A1, MIR519A2, MIR519B, MIR523, MIR526A2, MIR548I2, MIR548I3, MIR550A2, MIR575, MIR596, MIR612, MIR641, MIR657, MIR891B, MIR892A, MIR892B, MIR98, MIRLET7A2, MIS18A, MIS18BP1, MISP, MISP3, MRTFB, MKRN3, MKS1, MLH1, MLH3, MLKL, MLLT6, MMP14, MMP19, MMP20, MMP23B, MOB3C, MOBP, MORC1, MORF4, MORF4L1, MPPE1, MPV17L, MPZL2, MR1, MRFAP1L1, MRGBP, MRGPRG-AS1, MROH6, MRPL1, MRPL15, MRPL20, MRPL55, MRPS30, MRPS33, MRPS6, MS4A15, MSANTD1, MSC, MSGN1, MSRB2, MSX2P1, MT1E, MTCL1, MTF2, MTO1, MTSS1, MTUS2, MUC1, MUC13, MUC20, MUC5B, MUC7, MUSTN1, MYADML, MYH13, MYH2, MYL3, MYL5, MYO18B, MYO1B, MYO1C, MYO1F, MYO5A, MYO9B, MYOM2, MYORG, KAT7, MZB1, N4BP2L1, NAA11, NAA30, NAA60, NAALADL1, NAB1, NADK, NADK2, NAGK, NAP1L4, NAPG, NAPRT, NAPSB, NBDY, NBPF22P, NBPF3, NCEH1, NCK2, NCKAP5, NCKIPSD, NCOA2, NDRG1, NDUFA10, NDUFAF1, NDUFB6, NECAB1, NECAB2 (PMID 27901495)
- NECTIN4, NEDD4L, NELFA, NELL1, NEO1, NEU3, NEUROD2, NFE2L1, NFIL3, NFYC, NIPAL1, NIPAL2, NIPAL3, NKX2-1, NKX2-4, NKX2-8, NLK, NLRC3, NLRP11, NLRP12, NLRP5, NLRX1, NNT, NOB1, NOLC1, NOSIP, NOSTRIN, NOXO1, NPAS1, NPDC1, NPHS1, NPM2, NPSR1, NPTN, NQO2, NRBF2, NRBP1, NRGN, NRIP2, NRSN2, NSA2, NSMCE4A, NT5C2, NT5E, NTF4, NTN3, NTN4, NUDCD1, NUDT12, NUDT14, NUP155, NUPR2, NXF1, NXF5, NYNRIN, OBP2A, OC90, OCIAD1, ODAPH, ODF1, ODF4, OLR1, OPN1LW, OPN1MW2, OPRM1, OR10AD1, OR10G3, OR10G8, OR10G9, OR10H4, OR10K2, OR10Q1, OR11H4, OR11H6, OR11L1, OR14C36, OR1A1, OR1C1, OR1F1, OR2A12, OR2A14, OR2G3, OR2G6, OR2L8, OR2M1P, OR2M4, OR2T8, OR2V2, OR2W3, OR2W5, OR2Y1, OR4D11, OR4K1, OR4K2, OR4K5, OR4S1, OR51A7, OR51B4, OR51E1, OR51F2, OR51G1, OR51L1, OR51M1, OR52A1, OR52A4P, OR52I2, OR56A5, OR5AS1, OR5D18, OR5T3, OR6F1, OR6N1, OR6P1, OR7E91P, OR7G3, OR8B12, OR8B2, OR8B4, OR8D1, ORAI1, ORMDL3, OSBPL3, OSGEPL1, OSGIN1, OTX1, OTX2-AS1, OVOL1, OVOL2, OXCT1, P2RX1, P2RX5, PABPC1L, PABPC3, PAEP, PAFAH1B3, PAGE1, PAGE2, PAGR1, PAIP1, PAK1, PALLD, PANK4, TENT4B, PAPLN, PAPOLA, PAR1, PARD3, PARP10, PARP12, PARP8 (PMID 27901495)
- PATJ, PATL1, PAX7, PBX3, PC, PCAT18, PCBP4, PCCB, PCDHA1, PCDHA2, PCDHB12, PCDHB15, PCMT1, PCNX1, PCSK6, PCTP, PDE4DIP, PDE5A, PDGFRA, PDGFRB, PDIA3P1, PDK2, PDLIM2, PDRG1, PER3P1, PEX26, PEX39, PFKFB2, PFKFB3, PGAM4, PGAP4, PGAP6, PGRMC2, PHC1, PHF10, PHF2, PHF2P1, PHF3, PHTF1, PHYHIPL, PI4K2A, PIANP, PIAS2, PIGM, PIK3AP1, PIK3R1, PINK1, PKD2L2, PKLR, PKP4, PLA1A, PLA2R1, PLAC8L1, PLCB4, PLEK2, PLEKHA1, PLEKHA4, PLEKHA7, PLEKHD1, PLEKHF2, PLEKHG1, PLEKHG3, PLEKHH1, PLEKHO1, PLEKHS1, PLOD1, PLOD2, PLS1, PLXDC1, PLXNA1, PMAIP1, PMEPA1, PNCK, PNLIPRP2, PNPLA2, PNPLA6, POFUT2, POFUT3, POLG, POLR1A, POLR1B, POLR1G, POM121L12, POMK, POP1, POT1, POU2AF3, POU3F3, POU6F1, PPBP, PPCDC, PPEF1, PPEF2, PPIG, PPIH, PPIL1, PPL, PPP1R12B, PPP1R12C, PPP1R17, PPY2P, PRAC1, PRAC2, PRDM13, PRDX3, PREX1, PRKCB, PRKRA, PRKX, PRMT2, PROM2, PRPF39, PRR14, PRR15, PRR19, PRR22, PRR30, PRRC2C, PRRG4, PRRX2, PRSS22, PRXL2A, PSAPL1, PSD2, PSEN1, PSME1, PSME3, PSORS1C1, PSPN, PSRC1, PTAFR, PTCH1, PTER, PTGER4P2-CDK2AP2P2, PTGES2, PTGS1, PTGS2, PTHLH, PTK7, PTPN13, PTPN20, PTPN22, PTPN6, PTPRQ, PTPRT, PTX4, PURA, PWAR5, PWARSN, PWP1 (PMID 27901495)
- PXDC1, PYDC1, PYY2, QTRT1, RAB19, RAB25, RAB33A, RAB38, RAB3IP, RAB40AL, RAB5C, RAB9BP1, RABGGTA, RAC2, RAD54B, RAET1E, RAI1, RALGAPA1, RALYL, RAMP1, RAP2A, RAPGEFL1, RAPSN, RARA, RARRES1, RASEF, RASL10B, RASL11A, RASSF6, RBBP8NL, RBM12, RBM18, RBM20, RBM34, RBMS1, RBMXL2, RBPMS, RCBTB1, RCSD1, RDUR, REDIC1, REG1B, RETN, REXO2, RFPL4A, RFX7, RFXAP, RGPD3, RGS11, RGS21, RGS9, RHAG, RHCE, RHOD, RIC3, RILP, RING1, RINL, RMND5A, RNASE2, RNASE7, RND1, RNF125, RNF126, RNF14, RNF144B, RNF180, RNF2, OBI1, RNLS, RP9P, RPA3, RPGRIP1, RPL22, RPL28, RPL30, RPRD2, RPRML, RPS3A, RPSA2, RSPH1, RSPH14, RSPO1, RTCB, RTKN, RTL3, RUBCNL, RUNX1, RUNX2, RYR3, S100A14, S100A6, S1PR1, SALL4, SAMD10, SANBR, SAP130, SARDH, SART3, SASH1, SATB2-AS1, SCAMP4, SCARB2, SCARNA11, SCCPDH, SCD5, SCEL, SCG2, SCGB1D1, SCGB3A1, SCN3A, SCN4A, SCN4B, SCN7A, SCNM1, SCNN1A, SCRT2, SDHAF1, SDR39U1, SDR9C7, SEC13, SEC23B, SEL1L3, SELENOP, SELENOK, SEMA3C, SEMA4A, SEMA5B, SERBP1, SERP2, SERPINA12, SERPINA13P, SERPINB11, SERPINB13, SERPINE1, SERPINE2, SETD7, SETD9, SFN, SFT2D3, SFXN5, SGCD, SGCG, SGMS2, SH2D3A, SH2D5, SH3BP1, SH3BP5, SH3D19, SH3GL3 (PMID 27901495)
- SH3TC1, SH3TC2, SHBG, SHH, SHISAL1, SIGLEC12, SIGLEC6, SIGLEC8, SIPA1L3, SIRT5, SIX1, SLC10A5, SLC11A1, SLC11A2, SLC12A9, SLC13A1, SLC23A2, SLC25A28, SLC26A4, SLC27A3, SLC2A11, SLC34A1, SLC35B3, SLC35B4, SLC35G6, SLC38A11, SLC38A3, SLC39A2, SLC40A1, SLC4A10, SLC4A4, SLC51A, SLC52A1, SLC52A3, SLC6A11, SLC6A13, SLC6A4, SLC7A4, SLCO1C1, SLFN12L, SLITRK4, SMAD9, SMAP2, SMARCAL1, SMARCE1, SMC5, SMIM15, SMIM8, SMLR1, SMO, SMPD1, SMPX, SMUG1, SNAPC1, SNAPC3, SNHG11, SNIP1, SNORA14B, SNORA38, SNORA63, SNORD109B, SNORD114-28, SNORD114-29, SNORD115-14, SNORD115-17, SNORD115-2, SNORD115-21, SNORD115-3, SNORD115-40, SNORD115-41, SNORD115-5, SNORD116-11, SNORD116-13, SNORD116-15, SNORD116-17, SNORD116-20, SNORD116-21, SNORD116-22, SNORD116-23, SNORD116-25, SNORD116-26, SNORD116-29, SNORD116-3, SNORD116-5, SNORD116-7, SNORD116-8, SNORD116-9, SNORD71, SNORD89, SNPH, SNRNP27, SNX24, SNX29, SNX30, SNX31, SNX7, SORL1, SOWAHA, SOWAHB, SOX7, SP2, SP3, SPACA7, SPAG8, SPANXC, SPANXD, SPANXN1, SPATA18, SPATA2, SPATA45, SPATA6L, SPATS2, SPECC1, SPINDOC, SPINT1, SPINT2, SPMIP5, SPTBN1, SPTBN5, SPX, SQOR, SRC, SRCAP, SRF, SSR1, SSR3, SSTR5-AS1, SSX4B, SSX7, SSX9P, ST3GAL6, STAT3, STAT4, STATH, STEAP3, STK35, STK38L, STMN2, STPG3, STRA8, STX7, SUGT1P3, SULT1A2, SULT1E1, SULT2B1, SUMF1, SUN5, SUPT20HL2, SV2A, SYCP2 (PMID 27901495)
- SYF2, SYK, SYNE2, SYT12, SYT15, SYTL1, TAB1, TAC1, TACSTD2, TAF1B, TAF3, TAF6L, TAF7L, TAFA1, TAGLN, TAGLN2, TAGLN3, TANC1, TAS2R14, TAS2R19, TASL, TASP1, TBC1D10A, TBC1D2, TBC1D20, TBC1D22B, TBC1D23, TBC1D31, TBC1D3H, TBKBP1, TBX1, TBX20, TBX22, TCEAL6, TCF12, TCF23, TCF4, TCF7L1, TCHP, TCL6, TCN2, TCOF1, TDRD9, TEF, TEKT2, TENM1, TENM2, TENM3, TERC, TET2, TEX11, TEX15, TEX44, TEX55, TFAP2A, TFPI2, TGFB1I1, TGFB2, TGFBR1, TGFBR2, TGM2, THBS1, THRA, THRAP3, THRB, THSD1, THTPA, THUMPD2, TIRAP, TJAP1, TJP2, TLCD3A, TLE6, TLL1, TLR1, TLX3, TM2D3, TM4SF19, TMC4, TMC5, TMCC2, TMED9, TMEM126A, TMEM132B, TLCD5, TMEM139, TMEM150B, TMEM161B, TMEM170B, TMEM184A, TMEM213, TMEM233, TMEM240, TMEM254, CLTRN, TMEM31, TMEM35A, TMEM40, TMEM43, TMEM51, TMEM54, TMEM63C, TMEM74B, TMEM8B, TMEM98, TMPRSS11F, TMPRSS5, TMX3, TIPE1, TIPE2, TIPE3, TNFRSF11A, TNFSF11, TNFSF13, TNNC1, TNNT2, TNRC6B, TNS4, TOM1L1, TOMM34, TOMM5, TOP6BL, TOPAZ1, TOR2A, TP53INP1, TP53INP2, TPCN2, TPM2, TPM3P9, TPM4, TPSAB1, TPSD1, TPSG1, TRAF6, TRAIP, TRAM1, TRAM1L1, TRAP1, TRDN, TREML4, TREX2, TRIM13, TRIM16, TRIM22, TRIM45, TRIM48, TRIM49, TRIM58, TRIM59, TRIM6 (PMID 27901495)
- TRIM61, TRIM64B, TRIM7, TRIML1, TRIML2, TRIT1, TRMT1L, TRNT1, TRPC4, TRPM8, TRPV1, TRRAP, TSHZ3, TSNAX-DISC1, TSPAN1, TSPAN11, TSPAN14, TSPEAR-AS2, TSTD1, TTC22, TTC24, TTC29, TTC38, TTC5, TTLL8, TUBA8, TUBAL3, TUBB1, TUBB6, TVP23B, TWIST2, TYW2, TYW3, UBA7, UBALD2, UBAP2, UBE2J2, UBQLN1, UBR7, UBXN2B, UFC1, UFSP1, UHRF1, UMODL1-AS1, UNC119, UNC13D, UNG, UQCRBP1, UQCRC1, USH2A, USP10, USP17L2, USP24, USP28, USP38, VAMP8, VASH2, VDR, VEGFC, VENTXP1, VENTXP7, VGLL3, VLDLR-AS1, VOPP1, VPS53, VSIR, VSNL1, VWA1, WASH2P, WASHC4, WBP1, WBP11, METTL27, WDR36, WDR86, WHAMM, WIPF2, WLS, WNK4, WNT10B, WNT4, WTIP, WWTR1, XPNPEP1, XPNPEP2, XRCC5, XYLB, YDJC, YIPF1, YOD1, ZACN, ZBTB38, ZBTB47, ZC3H7A, ZCCHC13, TUT7, ZCWPW2, ZDHHC16, ZDHHC20, ZDHHC22, ZDHHC8, ZFAT, ZFP2, ZFP3, ZFP30, ZFP62, ZFYVE26, ZFYVE27, ZFYVE28, ZHX1, ZIC4, ZIM2, ZKSCAN1, ZKSCAN2, ZMIZ2, ZMYND15, ZNF133, ZNF136, ZNF141, ZNF157, ZNF202, ZNF205-AS1, ZNF22-AS1, ZNF23, ZNF233, ZNF250, ZNF256, ZNF266, ZNF28, ZNF283, ZNF284, ZNF286B, ZNF296, ZNF3, ZNF300, ZNF304, ZNF324B, ZNF329, ZNF362, ZNF385A, ZNF395, ZNF416, ZNF419, ZNF420, ZNF423, ZNF428, ZNF432, ZNF433, ZNF441, ZNF442 (PMID 27901495)
- ZNF468, ZNF479, ZNF48, ZNF488, ZNF491, ZNF496, ZNF501, ZNF518A, ZNF529, ZNF536, ZNF540, ZNF541, ZNF547, ZNF551, ZNF559, ZNF564, ZNF568, ZNF578, ZNF585B, ZNF586, ZNF599, ZNF615, ZNF625, ZNF641, ZNF649, ZNF652, ZNF669, ZNF671, ZNF700, ZNF704, ZNF705G, ZNF716, ZNF733P, ZNF761, ZNF768, ZNF774, ZNF777, ZNF785, ZNF790, ZNF792, ZNF80, ZNF813, ZNF814, ZNF823, ZNF830, ZNF831, ZNF835, ZNF84, ZNF876P, ZNF880, ZNF883, ZNF91, ZNF92, ZP1, ZSCAN1, ZSCAN12, ZSCAN20, ZSCAN22, ZSCAN5B, ZXDC, ZYG11A, ZYG11B (PMID 27901495)
- E2F7, LRP1B, SLC27A6 (PMID 31555880)
- DUSP22 (PMID 22796920)
- MSH2 (PMID 35151814)

The compound affects the methylation of intron:
- AAMDC, AARS1, LMTK1, ABAT, ABCA3, ABCA4, ABCA8, ABCB4, ABCB9, ABCC1, ABCC4, ABCC6, ABCC6P1, ABCC8, ABCG1, ABL2, ABLIM2, ABLIM3, ABO, ABR, ACACB, ACCSL, ACOX3, ACSBG2, ACSF2, ACSF3, ACSL4, ACTL6B, ACTR3-AS1, ACTR3C, ACVR1, ACYP2, ADAM17, ADAM32, ADAM5, ADAMTS16, ADAMTS17, ADAMTS2, ADAMTSL2, ADAMTSL3, ADARB1, ADARB2, ADCY1, ADCY5, ADCY7, ADGRA1, ADGRA2, ADGRB1, ADGRD1, ADGRG2, ADGRG4, ADGRV1, ADRA1D, AFAP1, AFF2, AFF3, AGAP1, AGFG2, AGK, AGPAT2, AHI1, AHNAK, AIF1L, AIFM2, AIFM3, AK8, AKAP14, AKR1D1, AKT1, AKT1S1, AKT3, ALDH8A1, ALG13, ALKBH3, ALOX12, ALOX12B, ALPK2, AMOTL2, AMZ2, ANAPC1P1, ANK1, ANK3, ANKAR, ANKFN1, ANKH, ANKRD13B, ANKRD18CP, ANKRD42, ANKRD66, ANKS1B, ANO1, ANO3, ANP32E, ANTXR2, ANTXRLP1, AOAH, AOPEP, AOX3P-AOX2P, AP1M2, AP2A2, AP3D1, AP4S1, APBA1, APCDD1L, APOD, AQP1, AR, ARHGAP19, ARHGAP23, ARHGAP24, ARHGAP26, ARHGAP27, ARHGAP39, ARHGAP42, ARHGAP45, ARHGEF10, ARHGEF10L, ARHGEF17, ARHGEF28, ARHGEF3, ARHGEF4, ARID1B, ARID2, ARID3A, ARL15, ARL5A, ARMC2, ARMC6, ARMC9, ARMCX4, ARNT, ARPC1B, ARRB1, ARSB, ARSG, ART5, ASB2, ASF1B, ASGR2, ASH2L, ASIC2, ASPDH, ASTN2, ATAD2B, ATCAY, ATG14, ATP11A, ATP11AUN, ATP13A2, ATP2A3 (PMID 30157460)

Compound: Benzo(a)pyrene (MeSH D001564)
